MNXR115636: aspartate--tRNA(Asn) ligase

Reaction: diphosphate (MNXM11) + AMP (MNXM728294) + an L-aspartyl-[tRNAAsx] (MNXM730164) = L-aspartate (MNXM1364497) + ATP (MNXM3) + a tRNAAsx (MNXM88203)
Not balanced or not checked.
EC numbers: 6.1.1.23 (aspartate--tRNA(Asn) ligase)

The same reaction in each source database:
- MetaCyc 6.1.1.23-RXN: a tRNAAsx + L-aspartate + ATP => an L-aspartyl-[tRNAAsx] + diphosphate + AMP
